Text mining of the figure suggests these Homo sapiens genes: GSK3B, APC, CTNNB1

Caption: The Wnt protein binds to its Frizzled receptors activating Dishevelled followed by the inhibition of GSK-3β (glycogen synthase kinase-3β), Axin and APC (adenomatous polyposis coli) tumor suppressor protein complex. The GSK-3β, Axin and APC complex blocks phosphorylation of ß-catenin. β-catenin translocates to the cell nucleus and contributes to the formation of Lef/Tcf (lymphocyte enhancer factor/T cell factor) and β-catenin complex that can lead to cellular proliferation, differentiation, and survival. The binding of Wnt to Frizzled receptors also can activate Akt that prevents the activity of GSK-3β, prevents Mito (mitochondrial) Cyto c (cytochrome c) release, caspase activity, and PCD that involves DNA fragmentation and phosphatidylserine (PS) exposure.
Paper: Vital Elements of the Wnt-Frizzled Signaling Pathway in the Nervous System. Faqi Li, et al. Curr Neurovasc Res. 2005 Oct;2(4):331-340. PMC2254178, Fig. (1)
Pathway figure: Vital Elements of the Wnt-Frizzled Signaling Pathway in the Nervous System
